Subunit: MAP3K4
Organism: Homo sapiens

Complexes listed under this subunit:
Ccd1-Mekk4 complex: DIXDC1, MAP3K4 [Compleat; PMID 15262978]